miR-145-3p
Homo sapiens, miRTarBase

Content: experimentally tested microRNA to target interactions; genes are those of the organism named

Repressed targets with strong evidence (1):
- CXCL5 (C-X-C motif chemokine ligand 5): Luciferase reporter assay, Western blotting, qRT-PCR (site 5'-ACUAUAAGGGAAGCAGGGAUGAGGUC-3'); PMID 35936390
